CDP(in) + CTP(out) = CDP(out) + CTP(in)
Rhea reaction RHEA:73599

Left side:
- CDP [CDP(3−)] (inside): CHEBI:58069; formula C9H12N3O11P2, charge -3; SMILES Nc1ccn([C@@H]2O[C@H](COP(=O)([O-])OP(=O)([O-])[O-])[C@@H](O)[C@H]2O)c(=O)n1
- CTP [CTP(4−)] (outside): CHEBI:37563; formula C9H12N3O14P3, charge -4; SMILES Nc1ccn([C@@H]2O[C@H](COP(=O)([O-])OP(=O)([O-])OP(=O)([O-])[O-])[C@@H](O)[C@H]2O)c(=O)n1
Right side:
- CDP [CDP(3−)] (outside): CHEBI:58069; formula C9H12N3O11P2, charge -3; SMILES Nc1ccn([C@@H]2O[C@H](COP(=O)([O-])OP(=O)([O-])[O-])[C@@H](O)[C@H]2O)c(=O)n1
- CTP [CTP(4−)] (inside): CHEBI:37563; formula C9H12N3O14P3, charge -4; SMILES Nc1ccn([C@@H]2O[C@H](COP(=O)([O-])OP(=O)([O-])OP(=O)([O-])[O-])[C@@H](O)[C@H]2O)c(=O)n1
Reaction SMILES (left to right): NC1=NC(=O)N([C@@H]2O[C@H](COP(=O)([O-])OP(=O)([O-])[O-])[C@@H](O)[C@H]2O)C=C1.NC1=NC(=O)N([C@@H]2O[C@H](COP(=O)([O-])OP(=O)([O-])OP(=O)([O-])[O-])[C@@H](O)[C@H]2O)C=C1>>NC1=NC(=O)N([C@@H]2O[C@H](COP(=O)([O-])OP(=O)([O-])[O-])[C@@H](O)[C@H]2O)C=C1.NC1=NC(=O)N([C@@H]2O[C@H](COP(=O)([O-])OP(=O)([O-])OP(=O)([O-])[O-])[C@@H](O)[C@H]2O)C=C1
Status: approved, transport across a membrane, chemically balanced.

Enzymes curated in Swiss-Prot (2 proteins, 2 organisms):
- Homo sapiens (Human): SLC25A36, Solute carrier family 25 member 36 (Q96CQ1; experimental; PMID:25320081)
- Mus musculus (Mouse): Slc25a36, Solute carrier family 25 member 36 (Q922G0; by similarity)

Literature: PMID:25320081
